Pathway figure: Description of antioxidant enzyme system regulation via the Keap1-Nrf2-ARE pathway
Paper: Mechanisms of Oxidative Stress and Therapeutic Targets following Intracerebral Hemorrhage. Zhenjia Yao, et al. Oxid Med Cell Longev. 2021;2021:8815441. PMC7920740, F3
Possible Homo sapiens genes, matched automatically to the figure's text: CUL3, KEAP1, MAF, CAT

Caption: Description of antioxidant enzyme system regulation via the Keap1-Nrf2-ARE pathway. (a) Under normal basal conditions, Keap1 binds Nrf2 and keeps its level low by ubiquitination and proteasomal degradation; (b) under OS conditions, Keap1 is oxidized by OS, and dissociation of Nrf2 from Keap1 enables Nrf2 to translocate to the nucleus. Nrf2 combines with the small Maf protein to form a Nrf2-Maf heterodimer, and Nrf2 binds to accessory protein and then ARE activates gene expression of HO-1, NQO1, GPX, SOD, CAT, and the autophagy protein p62. ARE: antioxidant response element; CAT: catalase; Cul3: Cullin3; GPX: glutathione peroxidase; HO-1: heme oxygenase-1; ICH: intracerebral hemorrhage; Keap1: Kelch-like ECH-associated protein 1; Maf: musculoaponeurotic fibrosarcoma; NQO1: NAPDH quinone oxidoreductase 1; Nrf2: nuclear factor erythroid 2-related factor 2; OS: oxidative stress; SOD: superoxide dismutase.
